# dTDP-3-methyl-4-oxo-alpha-D-ribopyranose <=> dTDP-madurosamine
KEGG reaction R11467

[Equation]
dTDP-3-methyl-4-oxo-alpha-D-ribopyranose <=> dTDP-madurosamine

[Compounds]
  dTDP-3-methyl-4-oxo-alpha-D-ribopyranose (C21362, C16H24N2O15P2)
  dTDP-madurosamine (C21363, C16H27N3O14P2)

[Substrate-product pairs]
  dTDP-3-methyl-4-oxo-alpha-D-ribopyranose / dTDP-madurosamine (RC03445)

[Pathways]
  Polyketide sugar unit biosynthesis (map00523)
  Biosynthesis of secondary metabolites (map01110)

[Orthologs]
  aminotransferase (mdpA5, K21337)

[Comment]
  unclear reaction
  incomplete reaction
